EC 2.7.11.12: cGMP-dependent protein kinase (BRENDA) (part 5 of 6)

Kyle, B.D.; Hurst, S.; Swayze, R.D.; Sheng, J.; Braun, A.P. Specific phosphorylation sites underlie the stimulation of a large conductance, Ca2+-activated K+ channel by cGMP-dependent protein kinase (2013), FASEB J., 27, 2027-2038.
Organisms: Bos taurus, Rattus norvegicus
Substrates and products: ATP + BKCa channel protein -> ADP + BKCa channel phosphoprotein (phosphorylation at mutiple serine residues, recombinant expressed Mus musculus BKCa channels) [Bos taurus]; ATP + BKCa channel protein -> ADP + BKCa channel phosphoprotein (phosphorylation at Ser691, Ser873, and Ser1112 on recombinant Mus musculus BKCa channels expressed in Rattus norvegicus aortic A7r5 smooth muscle cells or in humn in HEK 293 cells) [Rattus norvegicus]; serine to alanine substitutions at 3 of 6 putative cGKI phosphorylation sites, Ser691, Ser873, and Ser1112, in the BKCa alpha-subunit and mutant expression in A7r5 cells individually reduce direct channel phosphorylation by 25-60% and block BKCa activation by either an NO donor or a membrane-permeable cGMP by 80-100% [Rattus norvegicus]
Cofactors: ATP [Rattus norvegicus, Bos taurus]
Activators (+): cGMP (activates cGKI) [Rattus norvegicus]; N2,2'-O-dibutyryl-cGMP (a membrane-permeable cGMP analogue, activates cGKI) [Rattus norvegicus]
Function: malfunction (acute inhibition of cGKI prevented stimulus-evoked enhancement of BKCa channel activity) [Bos taurus]; malfunction (acute inhibition of cGKI prevents stimulus-evoked enhancement of BKCa channel activity) [Rattus norvegicus]; physiological function (the activity of large conductance, Ca2+-activated K+ channels, i.e. BKCa channels, can be increased after modulation by type I cGMP-dependent protein kinase via nitric oxide/cGMP signaling) [Rattus norvegicus, Bos taurus]
Source tissue: aorta [Rattus norvegicus]; smooth muscle cell (aortic A7r5 smooth muscle cells) [Rattus norvegicus]
Cloning: transient co-expression of cGKI and substrate BKCa channels in HEK 293 cells [Rattus norvegicus]
Names used: cGKI [Rattus norvegicus]; cGKIalpha [Bos taurus]; type I cGMP-dependent protein kinase [Rattus norvegicus]; type Ialpha cGMP-dependent protein kinase [Bos taurus]

Lee, J.H.; Li, S.; Liu, T.; Hsu, S.; Kim, C.; Woods, V.L.; Casteel, D.E. The amino terminus of cGMP-dependent protein kinase Ibeta increases the dynamics of the proteins cGMP-binding pockets (2011), Int. J. Mass Spectrom., 302, 44-52.
Organisms: Mus musculus
Protein: gene prkg1, encoding isozyme PKG I in two splice variants, PKG Ialpha and Ibeta, and gene prkg2 encoding isozyme PKG II
Natural substrates and products: ATP + BAD protein -> ADP + BAD phosphoprotein (phosphorylation on Ser155 by PKG I)
Cofactors: ATP
Activators (+): cGMP
Function: metabolism (requirement for NO/cGMP/PKG signaling downstream of 17beta-estradiol for prevention of etoposide-induced death of MLO-Y4 osteocyte-like cells. BAD phosphorylation on Ser136 and Ser155 by Akt and PKG I, respectively, regulate BAD interaction with Bcl-2. NO activates soluble guanylate cyclase, generating cGMP, which in turn regulates cGMP-dependent protein kinases and phosphodiesterases. Estradiol-induced Akt and ERK activation in osteocytes is mediated by NO/cGMP/PKG II, and Akt is necessary for the anti-apoptotic effect of estradiol); physiological function (PKG II is necessary for BAD Ser136 phosphorylation by Akt, allowing direct phosphorylation of Ser155 by PKG Ialpha. PKGIalpha and PKGII are independently required for estradiol- and cGMP-mediated protection against apoptosis, role of NO/cGMP signaling in 17beta-estradiol regulation of osteocyte survival)
Expression: down-regulated (silencing of PKG I or PKG II by siRNA targeting)
Localisation: cytosol (PKG Ialpha and Ibeta are largely cytosolic enzymes); membrane (isozyme PKG II)
Source tissue: MC-3T3 cell; MLO-Y4 cell (osteocyte-like cells); osteoblast (primary)
Names used: PKG; PKG I

Hopp, C.S.; Flueck, C.; Solyakov, L.; Tobin, A.; Baker, D.A. Spatiotemporal and functional characterisation of the Plasmodium falciparum cGMP-dependent protein kinase (2012), PLoS ONE, 7, e48206.
Organisms: Plasmodium falciparum
Natural substrates and products: global protein phosphorylation pattern of schizonts, overview
Function: physiological function (the enzyme is essential for the initiation of gametogenesis and for blood stage schizont rupture. Role for PfPKG during schizogony)
Localisation: cytoplasm; endoplasmic reticulum; PfPKG is largely soluble, but shows some association with the peripheral membrane fraction, subcellular location in asexual blood stages, overview; peripheral membrane protein
Source tissue: schizont
Names used: PKG

Osborne, B.W.; Wu, J.; McFarland, C.J.; Nickl, C.K.; Sankaran, B.; Casteel, D.E.; Woods, V.L.; Kornev, A.P.; Taylor, S.S.; Dostmann, W.R. Crystal structure of cGMP-dependent protein kinase reveals novel site of interchain communication (2011), Structure, 19, 1317-1327.
Organisms: Bos taurus
Protein: PRKG1 (P00516)
Activators (+): cGMP (large conformational changes accompany cGMP binding to the enzyme. A distinct and segregated architecture with an extended central helix separates the two cGMPbinding domains. Additionally, a helical domain (switch helix) promotes the formation of a hydrophobic interface between protomers)
Function: evolution (PKG maintains both its regulatory and catalytic elements on the same polypeptide chain.in contrast to PKA, EC 2.7.11.11); docking studies with enzyme fragments PKG78-326, PKG78-341, and PKG78-355, a Cys117-Cys195 disulfide bond locks A and B helices in the A-domain and is involved in the metal-induced activation of PKG Ialpha, overview; physiological function (cGMP-dependent protein kinase serves as an integral component of second messenger signaling in a number of biological contexts including cell differentiation, memory, and vasodilation)
Variants: construction of enzyme fragments PKG78-326, PKG78-341, and PKG78-355. Mutational disruption of the Knob-Nest interface in full-length PKG Ia decreases the activation constant and suggests a tethering mechanism for the catalytic domain
Subunits: homodimer (the switch helix is a critical site of dimer communication in PKG biology, PKG Ialpha domain organization and general architecture of PKG78-355, overview. PKG maintains both its regulatory and catalytic elements on the same polypeptide chain); switch helix-mediated dimer interface and modeling of PKG78-355 protomers, overview
Crystal structure: a recombinant regulatory domain construct, comprising amino acid residues 78-355, containing both cGMP binding sites of PKGIalpha, hanging drop vapor diffusion, from 2.2 M (NH4)2SO4, 100 mM Tris, pH 8.0, 0.2% MPD at a protein concentration of 25-35 mg/ml at 20°C, X-ray diffraction structure determination and analysis at 2.5 A resolution
Cloning: expression of wild-type and mutant PKG Ialpha in HEK-293 cells, expression of N-terminally His6-tagged enzyme fragments PKG78-326, PKG78-341,and PKG78-355 in Escherichia coli strain BL21
Purification: recombinant N-terminally His6-tagged enzyme fragments PKG78-326, PKG78-341,and PKG78-355 by nickel affinity chromatography and gel filtration
Names used: PKG; PKGIalpha

Leiss, V.; Illison, J.; Domes, K.; Hofmann, F.; Lukowski, R. Expression of cGMP-dependent protein kinase type I in mature white adipocytes (2014), Biochem. Biophys. Res. Commun., 452, 151-156.
Organisms: Mus musculus
Source tissue: adipocyte
Names used: cGKI; cGMP-dependent protein kinase type I

Qin, L.; Reger, A.S.; Guo, E.; Yang, M.P.; Zwart, P.; Casteel, D.E.; Kim, C. Structures of cGMP-dependent protein kinase (PKG) Ialpha leucine zippers reveal an interchain disulfide bond important for dimer stability (2015), Biochemistry, 54, 4419-4422.
Organisms: Homo sapiens
Protein: PRKG1 (Q13976)
Natural substrates and products: ATP + a protein -> ADP + phosphorylated protein
Variants: C42L (the mutant shows similar temperature factors, which are consistently lower than those of wild type dimers)
Subunits: homodimer (x-ray crystallography)
Crystal structure: hanging drop vapor diffusion method, using 40% (w/v) PEG 200, 200 mM lithium sulfate, and 0.1 mM tris base/hydrochloric acid (pH 8.5) at 22°C
Cloning: expressed in Escherichia coli BL21(DE3) cells
Purification: nickel column chromatography and Superdex 75 gel filtration
Names used: cGMP-dependent protein kinase Ialpha; cyclic GMP-dependent protein kinase; PKG Ialpha

Wang, R.; Kwon, I.K.; Singh, N.; Islam, B.; Liu, K.; Sridhar, S.; Hofmann, F.; Browning, D.D. Type 2 cGMP-dependent protein kinase regulates homeostasis by blocking c-Jun N-terminal kinase in the colon epithelium (2014), Cell Death Differ., 21, 427-437.
Organisms: Mus musculus
Function: physiological function (type 2 cGMP-dependent protein kinase regulates homeostasis by blocking c-Jun N-terminal kinase in the colon epithelium)
Source tissue: colonic epithelium; colonic mucosa; LS-174T cell
Names used: PKG2; protein kinase G; type 2 cGMP-dependent protein kinase

Chen, J.; Roberts, J.D. cGMP-dependent protein kinase I gamma encodes a nuclear localization signal that regulates nuclear compartmentation and function (2014), Cell. Signal., 26, 2633-2644.
Organisms: Rattus norvegicus
Natural substrates and products: ATP + CREb protein -> ADP + phosphorylated CREb protein
Function: physiological function (the nuclear enzyme regulates the vascular smooth muscle cell phenotype)
Localisation: nucleus
Source tissue: smooth muscle cell
Names used: cGMP-dependent protein kinase I gamma; PKGIgamma (proteolytically cleaved cGMP-dependent protein kinase I fragment)

Reger, A.S.; Yang, M.P.; Koide-Yoshida, S.; Guo, E.; Mehta, S.; Yuasa, K.; Liu, A.; Casteel, D.E.; Kim, C. Crystal structure of the cGMP-dependent protein kinase II leucine zipper and Rab11b protein complex reveals molecular details of G-kinase-specific interactions (2014), J. Biol. Chem., 289, 25393-25403.
Organisms: Homo sapiens
Protein: PRKG2 (Q13237)
Natural substrates and products: ATP + Rab11 protein -> ADP + phosphorylated Rab11 protein
Variants: T62E/A66Q (inactive)
Crystal structure: in complex with Rab11 protein, vapor diffusion method, using 0.056 M sodium phosphate monobasic monohydrate, 1.344 M potassium phosphate dibasic (pH 8.2), and 10 mM EDTA
Cloning: expressed in Escherichia coli BL21(DE3) cells
Purification: IMAC nickel column chromatography and Superdex 75 gel filtration
Names used: cGMP-dependent protein kinase II; PGK II

Campbell, J.C.; Kim, J.J.; Li, K.Y.; Huang, G.Y.; Reger, A.S.; Matsuda, S.; Sankaran, B.; Link, T.M.; Yuasa, K.; Ladbury, J.E.; Casteel, D.E.; Kim, C. Structural basis of cyclic nucleotide selectivity in cGMP-dependent protein kinase II (2016), J. Biol. Chem., 291, 5623-5633.
Organisms: Homo sapiens
Protein: PRKG2 (Q13237)
Substrates and products: ATP + VASP protein -> ADP + phosphorylated VASP protein
Activators (+): 8-bromo-cGMP
Localisation: membrane
Variants: D412A/R415A (the mutant shows reduced activity compared to the wild type enzyme)
Crystal structure: enzyme bound with cGMP or cAMP, vapor diffusion method, using 200 mM sodium malonate at pH 5.0, 5-10% (v/v) ethylene glycol, and 20% (w/v) PEG, or 200 mM calcium chloride, 200 mM cadmium chloride, 200 mM cobalt (II) chloride, and 20% (w/v) PEG 3350
Cloning: expressed in Escherichia coli BL21(DE3) cells
Purification: immobilized metal ion affinity column chromatography and Superdex 75 gel filtration
Names used: cGMP-dependent protein kinase II; PKG II

Kosakai, K.; Tsujiuchi, Y.; Yoshino, M. Nitric oxide augments single Ca(2+) channel currents via cGMP-dependent protein kinase in Kenyon cells isolated from the mushroom body of the cricket brain (2015), J. Insect Physiol., 78, 26-32.
Organisms: Gryllus bimaculatus
Natural substrates and products: ATP + a protein -> ADP + phosphorylated protein
Inhibitors (-): KT5823
Function: physiological function (the cGMP/cGMP-dependent protein kinase signaling pathway is involved in this excitatory action of nitric oxide on Ca2+ channels)
Source tissue: brain; Kenyon cell
Names used: PKG

Mannai, S.; Bitri, L.; Thany, S.H. cGMP/cGMP-dependent protein kinase pathway modulates nicotine-induced currents through the activation of ?-bungarotoxin-insensitive nicotinic acetylcholine receptors from insect neurosecretory cells (2016), J. Neurochem., 137, 931-938.
Organisms: Periplaneta americana
Natural substrates and products: ATP + a protein -> ADP + phosphorylated protein
Inhibitors (-): KT5823 (i.e. (8R,9S,11S)-(-)-9-methoxy-carbamyl-8-methyl-2,3,9,10-tetrahydro-8,11-epoxy-1H,8H,11H-2,7b,11a-trizadibenzo-(a,g)-cycloocta-(c,d,e)-trinden-1-one, potent and highly specific inhibitor)
Function: malfunction (enzyme inhibition modulates nicotine-induced currents mediated by nicotinic acetylcholine receptor2)
Source tissue: neuron
Names used: PKG

Zhu, M.; Yao, X.; Wu, M.; Qian, H.; Wu, Y.; Chen, Y. Type II cGMP-dependent protein kinase directly inhibits HER2 activation of gastric cancer cells (2016), Mol. Med. Rep., 13, 1909-1913.
Organisms: Homo sapiens
Natural substrates and products: ATP + HER2 protein -> ADP + phosphorylated HER2 protein (phosphorylation at threonine 686)
Activators (+): 8-(4-chlorophenylthio)guanosine-3',5'-cyclic monophosphate
Source tissue: HGC-27 cell
Names used: PKG II; Type II cGMP-dependent protein kinase; type II cyclic guanosine monophosphate-dependent protein kinase

Cao, Z.H.; Tao, Y.; Sang, J.R.; Gu, Y.J.; Bian, X.J.; Chen, Y.C. Type II, but not type I, cGMP-dependent protein kinase reverses bFGF-induced proliferation and migration of U251 human glioma cells (2013), Mol. Med. Rep., 7, 1229-1234.
Organisms: Homo sapiens
Activators (+): 8-(4-chlorophenylthio)-3',5'-cyclic GMP; 8-bromo-cGMP
Function: physiological function (isoform PKG II activity attenuates basic fibroblast growth factorinduced proliferation and migration by inhibiting the MAPK/ERK signaling pathway in glioma cells, whereas isoform PKG I does not)
Source tissue: U-251 cell
Names used: PKG I; type I cGMP-dependent protein kinase

Govindasamy, K.; Jebiwott, S.; Jaijyan, D.K.; Davidow, A.; Ojo, K.K.; Van Voorhis, W.C.; Brochet, M.; Billker, O.; Bhanot, P. Invasion of hepatocytes by Plasmodium sporozoites requires cGMP-dependent protein kinase and calcium dependent protein kinase 4 (2016), Mol. Microbiol., 102, 349-363.
Organisms: Plasmodium berghei
Natural substrates and products: ATP + TRAP protein -> ADP + phosphorylated TRAP protein
Function: malfunction (enzyme inhibition decreases parasite egress from hepatocytes by inhibiting either the formation or release of merosomes); physiological function (the enzyme is required for sporozoite motility, invasion and merosome formation)
Source tissue: sporozoite
Names used: PKG

Vallur, R.; Kalbacher, H.; Feil, R. Catalytic activity of cGMP-dependent protein kinase type I in intact cells is independent of N-terminal autophosphorylation (2014), PLoS ONE, 9, e98946.
Organisms: Mus musculus
Natural substrates and products: ATP + VASP protein -> ADP + phosphorylated VASP protein
Source tissue: aortic vascular smooth muscle cell; MEF cell
Cloning: expressed in Sf9 insect cells
Purification: ammonium sulfate precipitation, column chromatography, and gel filtration
Names used: cGKIalpha (isoform); cGKIbeta (isoform); cGMP-dependent protein kinase type I; PKG-I; PRKG1

Collins, C.R.; Hackett, F.; Strath, M.; Penzo, M.; Withers-Martinez, C.; Baker, D.A.; Blackman, M.J. Malaria parasite cGMP-dependent protein kinase regulates blood stage merozoite secretory organelle discharge and egress (2013), PLoS Pathog., 9, e1003344.
Organisms: Plasmodium falciparum
Natural substrates and products: ATP + a protein -> ADP + phosphorylated protein
Function: malfunction (blocking of the enzyme stops both replication and transmission of the Plasmodium falciparum)
Source tissue: merozoite
Variants: D533A (the mutant shows strongly reduced activity compared to the wild type enzyme); Q532A (the mutant shows strongly reduced activity compared to the wild type enzyme); R484A (the mutant shows strongly reduced activity compared to the wild type enzyme); R484A/Q532A/D533A (the mutant shows strongly reduced activity compared to the wild type enzyme)
Crystal structure: cyclic nucleotide-binding domain CNB-D in the apo and cGMP bound states, hanging drop vapor diffusion method, using 0.2 M lithium sulfate, 15% ethanol, 0.1 M citrate at pH 5.5 and 10% (w/v) 1,5-diaminopentane dihydrochloride
Cloning: expressed in Escherichia coli
Purification: IMAC nickel column chromatography and Superdex 75 gel filtration
Names used: PKG

Patrucco, E.; Domes, K.; Sbroggio, M.; Blaich, A.; Schlossmann, J.; Desch, M.; Rybalkin, S.D.; Beavo, J.A.; Lukowski, R.; Hofmann, F. Roles of cGMP-dependent protein kinase I (cGKI) and PDE5 in the regulation of Ang II-induced cardiac hypertrophy and fibrosis (2014), Proc. Natl. Acad. Sci. USA, 111, 12925-12929.
Organisms: Mus musculus
Protein: PKG (Q8I719)
Function: physiological function (the enzyme present in cardiac smooth muscle cells or activated cardiac myofibroblasts is an important regulator of cardiac fibrosis)
Source tissue: heart; myofibroblast (cardiac myofibroblast); smooth muscle cell
Names used: cGKI; cGMP-dependent protein kinase I

Zhang, Y.; Yan, L.; Liu, J.; Cui, S.; Qiu, J. cGMP-dependent protein kinase II determines beta-catenin accumulation that is essential for uterine decidualization in mice (2019), Am. J. Physiol. Cell Physiol., 317, C1115-C1127 .
Organisms: Mus musculus
Natural substrates and products: ATP + GSK-3beta protein -> ADP + GSK-3beta phosphoprotein (the enzyme phosphorylates GSK-3beta at serine-9 and inactivates it leading to the accumulation of beta-catenin and promoting the process of decidualization)
Inhibitors (-): 5-(piperazine-1-sulfonyl)isoquinoline
Function: malfunction (enzyme inhibition promotes uterine stromal cell proliferation); physiological function (the enzyme has potential functions during decidualization)
Expression: up-regulated (the enzyme has a gradually increased expression pattern during peri-implantation and artificial decidualization, and the enzyme expression is induced by estrogen and progesterone in the ovariectomized mouse uteri and primary cultured uterine stromal cells)
Source tissue: adrenal cortex; chondrocyte; small intestine (secretory epithelium of small intestine); uterine endometrial stromal cell; uterus
Names used: cGMP-dependent protein kinase II; Prkg2; Type II cGMP-dependent protein kinase

Lan, T.; Pang, J.; Wang, Z.; Wang, Y.; Qian, H.; Chen, Y.; Wu, Y. Type II cGMP-dependent protein kinase phosphorylates EGFR at threonine 669 and thereby inhibits its activation (2019), Biochem. Biophys. Res. Commun., 518, 14-18 .
Organisms: Homo sapiens
Natural substrates and products: ATP + epidermal growth factor receptor -> ADP + phosphorylated epidermal growth factor receptor (the enzyme phosphorylates epidermal growth factor receptor at threonine 669 and thereby inhibits its activation)
Activators (+): 8-(4-chlorophenylthio) guanosine-3',5'-cyclic monophosphate
Source tissue: AGS cell; gastric cancer cell; HGC-27 cell
Cloning: expressed in COS-7 cells
Names used: PKG II; Type II cGMP-dependent protein kinase

Large, J.M.; Birchall, K.; Bouloc, N.S.; Merritt, A.T.; Smiljanic-Hurley, E.; Tsagris, D.J.; Wheldon, M.C.; Ansell, K.H.; Coombs, P.J.; Kettleborough, C.A.; Whalley, D.; Stewart, L.B.; Bowyer, P.W.; Baker, D.A.; Osborne, S.A. Potent bicyclic inhibitors of malarial cGMP-dependent protein kinase approaches to combining improvements in cell potency, selectivity and structural novelty (2019), Bioorg. Med. Chem. Lett., 29, 126610 .
Organisms: Plasmodium falciparum
Inhibitors (-): 4-[2-(4-fluorophenyl)imidazo[1,2-a]pyridin-3-yl]-N-[4-(4-methylpiperazin-1-yl)phenyl]pyrimidin-2-amine; 4-[2-cyclopropyl-7-[(dimethylamino)methyl]imidazo[1,2-a]pyridin-3-yl]-N-(propan-2-yl)pyrimidin-2-amine; 4-[2-cyclopropyl-7-[(dimethylamino)methyl]imidazo[1,2-a]pyridin-3-yl]-N-(pyridin-2-yl)pyrimidin-2-amine; 4-[2-cyclopropyl-7-[(dimethylamino)methyl]imidazo[1,2-a]pyridin-3-yl]-N-[4-(4-methylpiperazin-1-yl)phenyl]pyrimidin-2-amine; 4-[2-cyclopropyl-7-[(dimethylamino)methyl]imidazo[1,2-a]pyridin-3-yl]-N-[4-(piperazin-1-yl)phenyl]pyrimidin-2-amine; 4-[2-cyclopropyl-7-[(dimethylamino)methyl]imidazo[1,2-a]pyridin-3-yl]pyrimidin-2-amine; 4-[6-[(dimethylamino)methyl]-2-(4-fluorophenyl)imidazo[1,2-a]pyridin-3-yl]pyrimidin-2-amine; 4-[7-[(dimethylamino)methyl]-2-(4-fluorophenyl)imidazo[1,2-a]pyridin-3-yl]pyrimidin-2-amine; 4-[7-[2-(dimethylamino)ethoxy]-2-(4-fluorophenyl)imidazo[1,2-a]pyridin-3-yl]pyrimidin-2-amine; 4-[7-[2-(dimethylamino)ethyl]-2-(4-fluorophenyl)imidazo[1,2-a]pyridin-3-yl]pyrimidin-2-amine; 4-[8-[(dimethylamino)methyl]-2-(4-fluorophenyl)imidazo[1,2-a]pyridin-3-yl]pyrimidin-2-amine; N2-[2-(4-fluorophenyl)-3-[2-(methylamino)pyrimidin-4-yl]imidazo[1,2-a]pyridin-7-yl]-N1,N1-dimethylethane-1,2-diamine; N2-[3-(2-aminopyrimidin-4-yl)-2-(4-fluorophenyl)imidazo[1,2-a]pyridin-7-yl]-N1,N1-dimethylethane-1,2-diamine; N3-[3-(2-aminopyrimidin-4-yl)-2-(4-fluorophenyl)imidazo[1,2-a]pyridin-6-yl]-N1,N1-dimethylpropane-1,3-diamine
Names used: PKG

Campbell, J.C.; VanSchouwen, B.; Lorenz, R.; Sankaran, B.; Herberg, F.W.; Melacini, G.; Kim, C. Crystal structure of cGMP-dependent protein kinase Ib cyclic nucleotide-binding-B domain Rp-cGMPS complex reveals an apo-like, inactive conformation (2017), FEBS Lett., 591, 221-230 .
Organisms: Homo sapiens
Protein: PRKG1 (Q13976)
Natural substrates and products: ATP + Kemptide -> ADP + Kemptide phosphate
Metals and ions: Mg2+ (10 mM used in assay conditions)
Activators (+): cGMP (activation constant (Ka) of 537 nM)
Inhibitors (-): the R-diastereomer of the phosphorothioate analog of cGMP, Rp-cGMPS, inhibits enzyme isoform PKG I by stabilizing the inactive conformation of cyclic nucleotide-binding domain
Crystal structure: cGMP-dependent protein kinase Ib cyclic nucleotide-binding domain, hanging drop vapor diffusion method, using 0.8 M lithium sulfate monohydrate, 0.1 M sodium acetate trihydrate, pH 4.0, 4% (v/v) polyethylene glycol 200
Names used: cGMP-dependent protein kinase Ib; PKG Ibeta

Kalyanaraman, H.; Zhuang, S.; Pilz, R.B.; Casteel, D.E. The activity of cGMP-dependent protein kinase Ialpha is not directly regulated by oxidation-induced disulfide formation at cysteine 43 (2017), J. Biol. Chem., 292, 8262-8268 .
Organisms: Mus musculus
Substrates and products: ATP + Glasstide -> ADP + phosphorylated Glasstide; ATP + histone H1 -> ADP + phosphorylated histone H1; ATP + VASP protein -> ADP + phosphorylated VASP protein
Activators (+): cGMP
Variants: C43S (the mutant enzyme is less responsive to cGMP-induced activation with about 5fold reduced affinity for cGMP compared to the wild type enzyme)
Subunits: x * 70000, SDS-PAGE
Cloning: expressed in HEK-293T cells
Names used: cGMP-dependent protein kinase Ialpha; PKGIalpha

Chan, M.H.; Aminzai, S.; Hu, T.; Taran, A.; Li, S.; Kim, C.; Pilz, R.B.; Casteel, D.E. A substitution in cGMP-dependent protein kinase 1 associated with aortic disease induces an active conformation in the absence of cGMP (2020), J. Biol. Chem., 295, 10394-10405 .
Organisms: Homo sapiens
Substrates and products: ATP + Kemptide -> ADP + phosphorylated Kemptide; ATP + VASP protein -> ADP + phosphorylated VASP protein
Metals and ions: Mg2+ (30 mM used in assay conditions)
Inhibitors (-): 8-(4-chlorophenylthio)-beta-phenyl-1,N2-ethenoguanosine-3'5'-cyclic monophophorothioate, Rp isomer; 8-(4-chlorophenylthio)-guanosine-3'5'-cyclic monophophosphate; the Rp-isomer of 8-(4-chlorophenylthio)guanosine-3'5'-cyclic monophophorothioate does not inhibit the activity of the enzyme
Post-translational modification: phosphoprotein
Variants: R177A (the mutation in isoform PKG1alpha increases the basal activity of the enzyme); R177M (the mutation in isoform PKG1alpha increases the basal activity of the enzyme); R177Q (the mutation in isoform PKG1alpha increases PKG1alpha autophosphorylation in vitro and causes a high basal kinase activity (90-95%) in the absence of cGMP); R192Q (the mutation in isoform in PKG1beta increases PKG1beta autophosphorylation in vitro and causes a high basal kinase activity in the absence of cGMP)
Subunits: homodimer (2 * 75000, SDS-PAGE)
Cloning: expressed in HEK-293T cells
Names used: cGMP-dependent protein kinase 1; PKG1alpha (isoform); PKG1beta (isoform)

Byun, J.A.; Van, K.; Huang, J.; Henning, P.; Franz, E.; Akimoto, M.; Herberg, F.W.; Kim, C.; Melacini, G. Mechanism of allosteric inhibition in the Plasmodium falciparum cGMP-dependent protein kinase (2020), J. Biol. Chem., 295, 8480-8491 .
Organisms: Plasmodium falciparum
Substrates and products: ATP + PKStide -> ADP + phosphorylated PKStide (PKStide is GRTGRRNSI)
Metals and ions: Mg2+ (10 mM used in assay conditions)
Activators (+): beta-phenyl-1,N2-ethenoguanosine-3',5'-cyclic monophosphate; cGMP
Inhibitors (-): 8-(2-[7-nitro-4-benzofurazanyl]aminoethylthio)guanosine-3',5'-cyclic monophosphate (the compound significantly reduces the kinase activity of the enzyme and is the most potent inhibitor); 8-(4-chlorophenylthio)guanosine-3',5'-cyclic monophosphorothioate (the compound significantly reduces the kinase activity of the enzyme)
Cloning: cyclic nucleotide-binding domain D construct (residues 401-542) is expressed in Escherichia coli BL21(DE3) cells
Purification: Ni2-Sepharose resin column chromatography and Superdex 75 gel filtration
Names used: PKG

Dason, J.S.; Allen, A.M.; Vasquez, O.E.; Sokolowski, M.B. Distinct functions of a cGMP-dependent protein kinase in nerve terminal growth and synaptic vesicle cycling (2019), J. Cell Sci., 132, jcs227165 .
Organisms: Drosophila melanogaster
Function: physiological function (the presynaptic, but not postsynaptic or glial, enzyme gene is required for synaptic vesicle recycling. The enzyme gene FOR inhibits synaptic vesicle exocytosis during low-frequency stimulation by negatively regulating presynaptic Ca2+ levels and maintains neurotransmission during high-frequency stimulation by facilitating synaptic vesicle endocytosis. Additionally, glial FOR gene negatively regulated nerve terminal growth through TGF-beta signalling, and this developmental effect is independent of the effects of the enzyme gene on neurotransmission. Overall, the enzyme gene plays a critical role in coupling synaptic vesicle exocytosis and endocytosis, thereby balancing these two components to maintain sustained neurotransmission)
Source tissue: neuron
Names used: FOR; PKG

Ramdani, G.; Schall, N.; Kalyanaraman, H.; Wahwah, N.; Moheize, S.; Lee, J.J.; Sah, R.L.; Pfeifer, A.; Casteel, D.E.; Pilz, R.B. cGMP-dependent protein kinase-2 regulates bone mass and prevents diabetic bone loss (2018), J. Endocrinol., 238, 203-219 .
Organisms: Rattus norvegicus
Substrates and products: ATP + GRRESLTSFG -> ADP + phosphorylated GRRESLTSFG; ATP + VASP protein -> ADP + phosphorylated VASP protein
Activators (+): cGMP
Function: physiological function (isoform PKG2 is a key regulator of osteoblast proliferation and post-natal bone formation)
Source tissue: osteoblast
Variants: R242Q (the partially activated mutant enzyme expressed in primary osteoblasts of transgenic mice shows a 2-3fold increase in basal and total isoform PKG2 activity; they proliferate faster and are resistant to apoptosis compared to cells from wild type mice)
Subunits: x * 70000, SDS-PAGE
Cloning: expressed in Mus musculus
Names used: cGMP-dependent protein kinase type 2; cGMP-dependent protein kinase-2; PKG2 (isoform)

Peng, Q.; Wang, Y.; Li, M.; Yuan, D.; Xu, M.; Li, C.; Gong, Z.; Jiao, R.; Liu, L. cGMP-Dependent protein kinase encoded by foraging regulates motor axon guidance in Drosophila by suppressing Lola function (2016), J. Neurosci., 36, 4635-4646 .
Organisms: Drosophila melanogaster
Substrates and products: the enzyme PKG physically interacts with transcription factor LolaT both in vitro and in vivo
Function: malfunction (Drosophila embryos display targeting defects during axon development in the absence of the enzyme gene); physiological function (the enzyme is required for CNS axon guidance. Enzyme overexpression leads to the cytoplasmic retention of transcription factor LolaT in S2 cells, suggesting a role for the enzyme in mediating the nucleocytoplasmic trafficking of Lola. The enzyme plays a role in regulating the establishment of neuronal connectivity by sequestering transcription factor Lola in the cytoplasm)
Source tissue: embryo; ventral nerve cord
Subunits: x * 110000, SDS-PAGE
Names used: FOR; PKG

Baker, D.A.; Stewart, L.B.; Large, J.M.; Bowyer, P.W.; Ansell, K.H.; Jimenez-Diaz, M.B.; El Bakkouri, M.; Birchall, K.; Dechering, K.J.; Bouloc, N.S.; Coombs, P.J.; Whalley, D.; Harding, D.J.; Smiljanic-Hurley, E.; Wheldon, M.C.; Walker, E.M.; Dessens, J.T.; Lafuente, M.J.; Sanz, L.M.; Gamo, F.J.; Ferrer, S.B.; , H. A potent series targeting the malarial cGMP-dependent protein kinase clears infection and blocks transmission (2017), Nat. Commun., 8, 430 .
Organisms: Plasmodium berghei, Plasmodium chabaudi, Plasmodium falciparum, Plasmodium vivax, Plasmodium vivax Salvador
Protein: PKG (Q8I719) [Plasmodium falciparum]; PKG (A5K0N4) [Plasmodium vivax, Plasmodium vivax Salvador]
Substrates and products: ATP + FAM-GRTGRRNSI-NH2 -> ADP + phosphorylated FAM-GRTGRRNSI-NH2 [Plasmodium berghei, Plasmodium chabaudi, Plasmodium vivax, Plasmodium falciparum, Plasmodium vivax Salvador]
Inhibitors (-): 4-[2-(4-fluorophenyl)imidazo[1,2-a]pyridin-3-yl]-N-[4-(piperazin-1-yl)phenyl]pyrimidin-2-amine [Plasmodium berghei, Plasmodium chabaudi, Plasmodium falciparum, Plasmodium vivax]; 4-[7-[(dimethylamino)methyl]-2-(4-fluorophenyl)-6-methylimidazo[1,2-a]pyridin-3-yl]-N-[4-(piperazin-1-yl)phenyl]pyrimidin-2-amine [Plasmodium berghei, Plasmodium chabaudi, Plasmodium falciparum, Plasmodium vivax]; 4-[7-[(dimethylamino)methyl]-2-(4-fluorophenyl)imidazo[1,2-a]pyridin-3-yl]-N-[4-(piperazin-1-yl)phenyl]pyrimidin-2-amine [Plasmodium berghei, Plasmodium chabaudi, Plasmodium falciparum, Plasmodium vivax]; 4-[7-[(dimethylamino)methyl]-2-(4-fluorophenyl)imidazo[1,2-a]pyridine-3-yl]pyrimidin-2-amine [Plasmodium berghei, Plasmodium chabaudi, Plasmodium falciparum, Plasmodium vivax]; 4-[7-[(dimethylamino)methyl]-2-[3-(methanesulfonyl)phenyl]imidazo[1,2-a]pyridin-3-yl]pyrimidin-2-amine [Plasmodium berghei, Plasmodium chabaudi, Plasmodium falciparum, Plasmodium vivax]; N-(3-[3-(2-aminopyrimidin-4-yl)-7-[(dimethylamino)methyl]imidazo[1,2-a]pyridin-2-yl]phenyl)methanesulfonamide [Plasmodium berghei, Plasmodium chabaudi, Plasmodium falciparum, Plasmodium vivax]; N-(5-[3-(2-aminopyrimidin-4-yl)-7-[(dimethylamino)methyl]-6-methylimidazo[1,2-a]pyridin-2-yl]-2-fluorophenyl)methanesulfonamide [Plasmodium berghei, Plasmodium chabaudi, Plasmodium falciparum, Plasmodium vivax]; N-(5-[3-(2-aminopyrimidin-4-yl)-7-[(dimethylamino)methyl]imidazo[1,2-a]pyridin-2-yl]-2-fluorophenyl)methanesulfonamide [Plasmodium berghei, Plasmodium chabaudi, Plasmodium falciparum, Plasmodium vivax]; N-(cyclopropylmethyl)-4-[7-[(dimethylamino)methyl]-2-[3-(methanesulfonyl)phenyl]imidazo[1,2-a]pyridin-3-yl]pyrimidin-2-amine [Plasmodium berghei, Plasmodium chabaudi, Plasmodium falciparum, Plasmodium vivax]; N-[5-(3-[2-[(cyclopropylmethyl)amino]pyrimidin-4-yl]-7-[(dimethylamino)methyl]-6-methylimidazo[1,2-a]pyridin-2-yl)-2-fluorophenyl]methanesulfonamide (most potent inhibitor) [Plasmodium berghei, Plasmodium chabaudi, Plasmodium falciparum, Plasmodium vivax]
IC50: 0.00000013 mM for N-(cyclopropylmethyl)-4-[7-[(dimethylamino)methyl]-2-[3-(methanesulfonyl)phenyl]imidazo[1,2-a]pyridin-3-yl]pyrimidin-2-amine (wild type enzyme, at pH 7.4 and 25°C) [Plasmodium falciparum]; 0.00000016 mM for N-[5-(3-[2-[(cyclopropylmethyl)amino]pyrimidin-4-yl]-7-[(dimethylamino)methyl]-6-methylimidazo[1,2-a]pyridin-2-yl)-2-fluorophenyl]methanesulfonamide (wild type enzyme, at pH 7.4 and 25°C) [Plasmodium falciparum]; 0.00000045 mM for 4-[7-[(dimethylamino)methyl]-2-(4-fluorophenyl)-6-methylimidazo[1,2-a]pyridin-3-yl]-N-[4-(piperazin-1-yl)phenyl]pyrimidin-2-amine (wild type enzyme, at pH 7.4 and 25°C) [Plasmodium falciparum]; 0.00000079 mM for 4-[7-[(dimethylamino)methyl]-2-(4-fluorophenyl)imidazo[1,2-a]pyridin-3-yl]-N-[4-(piperazin-1-yl)phenyl]pyrimidin-2-amine (wild type enzyme, at pH 7.4 and 25°C) [Plasmodium falciparum]; 0.00000079 mM for N-(5-[3-(2-aminopyrimidin-4-yl)-7-[(dimethylamino)methyl]imidazo[1,2-a]pyridin-2-yl]-2-fluorophenyl)methanesulfonamide (wild type enzyme, at pH 7.4 and 25°C) [Plasmodium falciparum]; 0.00000088 mM for 4-[7-[(dimethylamino)methyl]-2-[3-(methanesulfonyl)phenyl]imidazo[1,2-a]pyridin-3-yl]pyrimidin-2-amine (wild type enzyme, at pH 7.4 and 25°C) [Plasmodium falciparum]; 0.00000119 mM for N-(5-[3-(2-aminopyrimidin-4-yl)-7-[(dimethylamino)methyl]-6-methylimidazo[1,2-a]pyridin-2-yl]-2-fluorophenyl)methanesulfonamide (wild type enzyme, at pH 7.4 and 25°C) [Plasmodium falciparum]; 0.00000171 mM for 4-[2-(4-fluorophenyl)imidazo[1,2-a]pyridin-3-yl]-N-[4-(piperazin-1-yl)phenyl]pyrimidin-2-amine (wild type enzyme, at pH 7.4 and 25°C) [Plasmodium falciparum]; 0.0000031 mM for 4-[7-[(dimethylamino)methyl]-2-(4-fluorophenyl)imidazo[1,2-a]pyridine-3-yl]pyrimidin-2-amine (wild type enzyme, at pH 7.4 and 25°C) [Plasmodium falciparum]; 0.00000434 mM for N-(3-[3-(2-aminopyrimidin-4-yl)-7-[(dimethylamino)methyl]imidazo[1,2-a]pyridin-2-yl]phenyl)methanesulfonamide (wild type enzyme, at pH 7.4 and 25°C) [Plasmodium falciparum]; 0.000231 mM for 4-[7-[(dimethylamino)methyl]-2-(4-fluorophenyl)-6-methylimidazo[1,2-a]pyridin-3-yl]-N-[4-(piperazin-1-yl)phenyl]pyrimidin-2-amine (mutant enzyme T618Q, at pH 7.4 and 25°C) [Plasmodium falciparum]; 0.000842 mM for 4-[7-[(dimethylamino)methyl]-2-(4-fluorophenyl)imidazo[1,2-a]pyridin-3-yl]-N-[4-(piperazin-1-yl)phenyl]pyrimidin-2-amine (mutant enzyme T618Q, at pH 7.4 and 25°C) [Plasmodium falciparum]; 0.001713 mM for 4-[2-(4-fluorophenyl)imidazo[1,2-a]pyridin-3-yl]-N-[4-(piperazin-1-yl)phenyl]pyrimidin-2-amine (mutant enzyme T618Q, at pH 7.4 and 25°C) [Plasmodium falciparum]; 0.0084 mM for 4-[7-[(dimethylamino)methyl]-2-(4-fluorophenyl)imidazo[1,2-a]pyridine-3-yl]pyrimidin-2-amine (mutant enzyme T618Q, at pH 7.4 and 25°C) [Plasmodium falciparum]; 0.02954 mM for N-[5-(3-[2-[(cyclopropylmethyl)amino]pyrimidin-4-yl]-7-[(dimethylamino)methyl]-6-methylimidazo[1,2-a]pyridin-2-yl)-2-fluorophenyl]methanesulfonamide (mutant enzyme T618Q, at pH 7.4 and 25°C) [Plasmodium falciparum]; 0.0525 mM for N-(cyclopropylmethyl)-4-[7-[(dimethylamino)methyl]-2-[3-(methanesulfonyl)phenyl]imidazo[1,2-a]pyridin-3-yl]pyrimidin-2-amine (mutant enzyme T618Q, at pH 7.4 and 25°C) [Plasmodium falciparum]; 0.0737 mM for N-(5-[3-(2-aminopyrimidin-4-yl)-7-[(dimethylamino)methyl]imidazo[1,2-a]pyridin-2-yl]-2-fluorophenyl)methanesulfonamide (mutant enzyme T618Q, at pH 7.4 and 25°C) [Plasmodium falciparum]; 0.1 mM for 4-[7-[(dimethylamino)methyl]-2-[3-(methanesulfonyl)phenyl]imidazo[1,2-a]pyridin-3-yl]pyrimidin-2-amine (IC50 above 0.1 mM, mutant enzyme T618Q, at pH 7.4 and 25°C) [Plasmodium falciparum]; 0.1 mM for N-(3-[3-(2-aminopyrimidin-4-yl)-7-[(dimethylamino)methyl]imidazo[1,2-a]pyridin-2-yl]phenyl)methanesulfonamide (IC50 above 0.1 mM, mutant enzyme T618Q, at pH 7.4 and 25°C) [Plasmodium falciparum]; 0.1 mM for N-(5-[3-(2-aminopyrimidin-4-yl)-7-[(dimethylamino)methyl]-6-methylimidazo[1,2-a]pyridin-2-yl]-2-fluorophenyl)methanesulfonamide (IC50 above 0.1 mM, mutant enzyme T618Q, at pH 7.4 and 25°C) [Plasmodium falciparum]
Source tissue: gametocyte [Plasmodium berghei, Plasmodium chabaudi, Plasmodium vivax, Plasmodium falciparum]
Variants: T618Q (the mutant exhibits a reduced sensitivity to many inhibitors of between 500 and more than 100000fold as compared to the wild type enzyme) [Plasmodium falciparum]
Crystal structure: enzyme in complex with inhibitor ML1, hanging drop vapor diffusion method, using 10% (w/v) PEG 5000 MME, 5% (w/v) tacsimate, 0.1M HEPES pH 7.0, 1 5mM spermidine, and 25% (v/v) glycerol. Enzyme in complex with inhibitor ML10, hanging drop vapor diffusion method, using 15.5% (w/v) PEG 3350, 0.1M HEPES pH 7, 0.1 M succinate pH 7.0 [Plasmodium vivax]
Cloning: expressed in Escherichia coli Rosetta 2(DE3) pLysS cells [Plasmodium berghei, Plasmodium chabaudi, Plasmodium vivax, Plasmodium falciparum]
Purification: HiTrap TALON (cobalt) column chromatography [Plasmodium berghei, Plasmodium chabaudi, Plasmodium vivax, Plasmodium falciparum]
Names used: cyclic GMP-dependent protein kinase [Plasmodium berghei, Plasmodium chabaudi, Plasmodium vivax, Plasmodium falciparum]; PKG [Plasmodium berghei, Plasmodium chabaudi, Plasmodium vivax, Plasmodium falciparum]